Glycerol biosynthesis in Bacillus licheniformis

Class: Polyol metabolism

Member: D-alpha-glycerophosphatase, UniProt P81949, EC 3.1.3.-
  Cofactors: Mg(2+), Mn(2+)
  Location: Cytoplasm
  Evidence for the pathway: experimental (PMID:9439579)
